(2-trimethylamino)ethylphosphonate degradation (MetaCyc pathway; reactions matched in BKMS-react)

1. [(2-trimethyl)aminoethyl]phosphonate + dioxygen + 2-oxoglutarate = (1R)-(1-hydroxy-2-trimethylamino)ethylphosphonate + succinate + CO2
   enzyme: [2-(trimethylamino)ethyl]phosphonate dioxygenase (EC 1.14.11.72)
   note: natural substrates
   ids: MetaCyc RXN-21275
2. (1R)-(1-hydroxy-2-trimethylamino)ethylphosphonate + dioxygen = glycine betaine + phosphate + H+
   enzyme: [1-hydroxy-2-(trimethylamino)ethyl]phosphonate dioxygenase (glycine-betaine-forming) (EC 1.13.11.90)
   note: natural substrates
   ids: MetaCyc RXN-21276
Gene names in square brackets are Swiss-Prot proteins with that EC number.